Estradiol (part 2 of 14)
Rattus norvegicus, Comparative Toxicogenomics Database, MeSH D004958

- Ctnnb1 (PMID 17170212)
- Nfe2l2 (PMID 23027624)
- VLC (PMID 19095743)

Estradiol binds to protein:
- Afp (PMID 23013281)
- Ar (PMID 14565775)
- Esr1 (PMID 11086226)
- Esr2 (PMID 10619402)

Estradiol results in increased secretion of protein:
- Gh1 (PMID 19463694)
- Lhb (PMID 18162529)
- Prl (PMID 10652244)
- Tshb (PMID 29305326)

Estradiol results in increased expression of mRNA alternative form:
- Egr1, Vegfa (PMID 8344219)
- Prlr (PMID 8046303)

Estradiol results in decreased expression of mRNA alternative form:
- Esr1 (PMID 16002535)
- Fgfr2 (PMID 15680359)
- Kcnma1 (PMID 16102753)

Estradiol affects the phosphorylation of protein:
- Mapk1, Mapk3 (PMID 20870566)
- Insr (PMID 17068109)

Estradiol affects the activity of protein:
- Cyp19a1 (PMID 21068160)
- Esr1 (PMID 15746884)

Estradiol results in decreased expression of protein alternative form:
- Fgfr2 (PMID 15680359)
- Ptma (PMID 10606005)

Estradiol deficiency results in decreased expression of mRNA:
- Gucy1a1, Gucy1b1 (PMID 18787021)

Estradiol deficiency results in decreased expression of protein:
- Gucy1a1, Gucy1b1 (PMID 18787021)

Estradiol binds to protein mutant form:
- Abcc8 (PMID 19095654)

Estradiol results in increased cleavage of protein:
- Casp8 (PMID 15545282)

Estradiol results in increased expression of:
- Ckb (PMID 10030690)

Estradiol results in decreased degradation of protein:
- Col1a1 (PMID 15979666)

Estradiol results in decreased phosphorylation of protein:
- Creb1 (PMID 15901789)

Estradiol results in increased expression of protein alternative form:
- Esr1 (PMID 24236210)

Estradiol results in increased splicing of mRNA:
- Esr1 (PMID 24236210)

Estradiol binds to protein alternative form:
- Esr2 (PMID 9492041)

Estradiol affects the secretion of protein:
- Gnrh1 (PMID 17596564)

Estradiol results in decreased secretion of protein:
- Lhb (PMID 16614383)

Estradiol affects the localization of protein modified form:
- Mapk11 (PMID 24465521)

Estradiol results in decreased cleavage of protein:
- Parp1 (PMID 24894866)

Estradiol results in decreased methylation of gene:
- Pde4d (PMID 16740699)

Estradiol affects the splicing of mRNA:
- Prl (PMID 12824819)

Estradiol analog results in increased expression of protein:
- Prl (PMID 3780563)

Estradiol results in increased methylation of exon:
- Rassf1 (PMID 20008439)

Estradiol results in increased methylation of promoter:
- Rassf1 (PMID 20008439)

Estradiol results in increased expression of mRNA modified form:
- Rgs20 (PMID 22265196)

Estradiol results in increased expression of protein modified form:
- Rgs20 (PMID 22265196)

Estradiol results in increased stability of mRNA:
- Sod3 (PMID 12816884)

Estradiol deficiency results in decreased phosphorylation of protein:
- Vasp (PMID 18787021)

Interactions in context:
- [estradiol 3-benzoate co-treated with [Testosterone co-treated with Estradiol]] results in increased expression of A2M mRNA (PMID 32741896)
- [estradiol 3-benzoate co-treated with [Testosterone co-treated with Estradiol]] results in decreased expression of AADACL3 mRNA (PMID 32741896)
- [bisphenol A co-treated with Estradiol] results in increased expression of AADAT mRNA (PMID 26496021)
- [Testosterone co-treated with Estradiol] results in increased expression of AADAT mRNA (PMID 32741896)
- [bisphenol A co-treated with Estradiol] results in increased expression of AASS mRNA (PMID 26496021)
- [bisphenol A co-treated with Estradiol] results in increased expression of ABCA3 mRNA (PMID 26496021)
- [estradiol 3-benzoate co-treated with [Testosterone co-treated with Estradiol]] results in increased expression of ABCB1B mRNA (PMID 32741896)
- ABCC2 protein affects the transport of Estradiol (PMID 15507541)
- Estradiol affects the localization of and affects the activity of ABCC2 protein (PMID 15374814)
- [bisphenol A co-treated with Estradiol] results in decreased expression of ABCC4 mRNA (PMID 26496021)
- [estradiol 3-benzoate co-treated with [Testosterone co-treated with Estradiol]] results in increased expression of ABCC5 mRNA (PMID 32741896)
- ABCC8 protein mutant form results in decreased susceptibility to Estradiol (PMID 19095654)
- ABCC8 protein mutant form results in increased susceptibility to Estradiol (PMID 19095654)
- ABCC8 protein promotes the reaction [Estradiol results in increased activity of CASP3 protein] (PMID 19095654)
- ABCC8 protein promotes the reaction [Estradiol results in increased activity of CASP8 protein] (PMID 19095654)
- ABCC8 protein promotes the reaction [Estradiol results in increased activity of CASP9 protein] (PMID 19095654)
- ABCC8 protein results in increased susceptibility to Estradiol (PMID 19095654)
- Adenosine Triphosphate deficiency inhibits the reaction [Estradiol inhibits the reaction [Glyburide binds to ABCC8 protein]] (PMID 19095654)
- [estradiol 3-benzoate co-treated with [Testosterone co-treated with Estradiol]] results in increased expression of ABCC8 mRNA (PMID 32741896)
- Estradiol binds to and affects the activity of ABCC8 protein (PMID 19095654)
- Estradiol inhibits the reaction [Glyburide binds to ABCC8 protein] (PMID 19095654)
- Estradiol inhibits the reaction [Glyburide binds to ABCC8 protein mutant form] (PMID 19095654)
- [estradiol 3-benzoate co-treated with [Testosterone co-treated with Estradiol]] results in increased expression of ABCC9 mRNA (PMID 32741896)
- [estradiol 3-benzoate co-treated with [Testosterone co-treated with Estradiol]] results in increased expression of ABCG3L3 mRNA (PMID 32741896)
- [bisphenol A co-treated with Estradiol] results in decreased expression of ABCG4 mRNA (PMID 26496021)
- [bisphenol A co-treated with Estradiol] results in increased expression of ABCG5 mRNA (PMID 26496021)
- [Testosterone co-treated with Estradiol] results in increased expression of ABCG5 mRNA (PMID 32741896)
- [bisphenol A co-treated with Estradiol] results in increased expression of ABCG8 mRNA (PMID 26496021)
- [Testosterone co-treated with Estradiol] results in increased expression of ABCG8 mRNA (PMID 32741896)
- [bisphenol A co-treated with Estradiol] results in increased expression of ABHD17B mRNA (PMID 26496021)
- [estradiol 3-benzoate co-treated with [Testosterone co-treated with Estradiol]] results in increased expression of ABI3BP mRNA (PMID 32741896)
- [Testosterone co-treated with Estradiol] results in increased expression of ABO3 mRNA (PMID 32741896)
- [bisphenol A co-treated with Estradiol] results in decreased expression of ACAA2 mRNA (PMID 26496021)
- [Estradiol co-treated with Testosterone] results in increased expression of ACADL mRNA (PMID 11375906)
- [bisphenol A co-treated with Estradiol] results in decreased expression of ACADM mRNA (PMID 26496021)
- [estradiol 3-benzoate co-treated with [Testosterone co-treated with Estradiol]] results in increased expression of ACAP1 mRNA (PMID 32741896)
- [bisphenol A co-treated with Estradiol] results in decreased expression of ACAT1 mRNA (PMID 26496021)
- [Estradiol co-treated with Testosterone] results in increased expression of ACE mRNA (PMID 11375906)
- [estradiol 3-benzoate co-treated with [Testosterone co-treated with Estradiol]] results in decreased expression of ACE2 mRNA (PMID 32741896)
- [bisphenol A co-treated with Estradiol] results in decreased expression of ACO1 mRNA (PMID 26496021)
- [estradiol 3-benzoate co-treated with [Testosterone co-treated with Estradiol]] results in increased expression of ACOD1 mRNA (PMID 32741896)
- [estradiol 3-benzoate co-treated with [Testosterone co-treated with Estradiol]] results in decreased expression of ACOT1 mRNA (PMID 32741896)
- [bisphenol A co-treated with Estradiol] results in decreased expression of ACSL4 mRNA (PMID 26496021)
- [estradiol 3-benzoate co-treated with [Testosterone co-treated with Estradiol]] results in decreased expression of ACSL4 mRNA (PMID 32741896)
- [bisphenol A co-treated with Estradiol] results in increased expression of ACSS2 mRNA (PMID 26496021)
- Estradiol inhibits the reaction [Carbon Tetrachloride results in increased expression of ACTA2 protein] (PMID 12378635, 15112349)
- [bisphenol A co-treated with Estradiol] results in decreased expression of ACTG2 mRNA (PMID 26496021)
- [bisphenol A co-treated with Estradiol] results in increased expression of ACTR6 mRNA (PMID 26496021)
- [estradiol 3-benzoate co-treated with [Testosterone co-treated with Estradiol]] results in decreased expression of ADAL mRNA (PMID 32741896)
- [bisphenol A co-treated with Estradiol] results in increased expression of ADAM28 mRNA (PMID 26496021)
- [bisphenol A co-treated with Estradiol] results in increased expression of ADAM30 mRNA (PMID 26496021)
- [estradiol 3-benzoate co-treated with [Testosterone co-treated with Estradiol]] results in increased expression of ADAMTS12 mRNA (PMID 32741896)
- [estradiol 3-benzoate co-treated with [Testosterone co-treated with Estradiol]] results in increased expression of ADAMTS14 mRNA (PMID 32741896)
- [estradiol 3-benzoate co-treated with [Testosterone co-treated with Estradiol]] results in increased expression of ADAMTS15 mRNA (PMID 32741896)
- [estradiol 3-benzoate co-treated with [Testosterone co-treated with Estradiol]] results in increased expression of ADAMTS2 mRNA (PMID 32741896)
- [estradiol 3-benzoate co-treated with [Testosterone co-treated with Estradiol]] results in increased expression of ADAMTS4 mRNA (PMID 32741896)
- [estradiol 3-benzoate co-treated with [Testosterone co-treated with Estradiol]] results in increased expression of ADAMTS5 mRNA (PMID 32741896)
- [estradiol 3-benzoate co-treated with [Testosterone co-treated with Estradiol]] results in increased expression of ADAMTS6 mRNA (PMID 32741896)
- [estradiol 3-benzoate co-treated with [Testosterone co-treated with Estradiol]] results in increased expression of ADAP2 mRNA (PMID 32741896)
- [estradiol 3-benzoate co-treated with [Testosterone co-treated with Estradiol]] results in increased expression of ADAR mRNA (PMID 32741896)
- [estradiol 3-benzoate co-treated with [Testosterone co-treated with Estradiol]] results in increased expression of ADCY4 mRNA (PMID 32741896)
- [estradiol 3-benzoate co-treated with [Testosterone co-treated with Estradiol]] results in increased expression of ADCY7 mRNA (PMID 32741896)
- [bisphenol A co-treated with Estradiol] results in increased expression of ADCY9 mRNA (PMID 26496021)
- [estradiol 3-benzoate co-treated with [Testosterone co-treated with Estradiol]] results in increased expression of ADGRE1 mRNA (PMID 32741896)
- [estradiol 3-benzoate co-treated with [Testosterone co-treated with Estradiol]] results in increased expression of ADGRE4 mRNA (PMID 32741896)
- [estradiol 3-benzoate co-treated with [Testosterone co-treated with Estradiol]] results in increased expression of ADGRG5 mRNA (PMID 32741896)
- [Testosterone co-treated with Estradiol] results in decreased expression of ADGRG5 mRNA (PMID 32741896)
- [bisphenol A co-treated with Estradiol] results in increased expression of ADGRG7 mRNA (PMID 26496021)
- [estradiol 3-benzoate co-treated with [Testosterone co-treated with Estradiol]] results in increased expression of ADGRG7 mRNA (PMID 32741896)
- [bisphenol A co-treated with Estradiol] results in decreased expression of ADGRL1 mRNA (PMID 26496021)
- [bisphenol A co-treated with Estradiol] results in decreased expression of ADH7 mRNA (PMID 26496021)
- [bisphenol A co-treated with Estradiol] results in increased expression of ADISSP mRNA (PMID 26496021)
- ADM protein inhibits the reaction [FSHB protein results in increased secretion of Estradiol] (PMID 18401014)
- ADM protein results in increased abundance of Estradiol (PMID 21824440)
- [Testosterone co-treated with Estradiol] results in increased expression of ADM mRNA (PMID 32741896)
- [bisphenol A co-treated with Estradiol] results in increased expression of ADORA2B mRNA (PMID 26496021)
- Estradiol promotes the reaction [ADRA1B protein results in increased susceptibility to Phenylephrine] (PMID 18480251)
- Diethylstilbestrol inhibits the reaction [Estradiol binds to AFP protein] (PMID 9748407)
- [estradiol 3-benzoate co-treated with [Testosterone co-treated with Estradiol]] results in increased expression of AGAP2 mRNA (PMID 32741896)
- [Testosterone co-treated with Estradiol] results in increased expression of AGBL4 mRNA (PMID 32741896)
- Estradiol inhibits the reaction [Cisplatin results in increased expression of AGER protein] (PMID 36567042)
- [bisphenol A co-treated with Estradiol] results in decreased expression of AGO1 mRNA (PMID 26496021)
- [bisphenol A co-treated with Estradiol] results in decreased expression of AGPAT5 mRNA (PMID 26496021)
- [bisphenol A co-treated with Estradiol] results in increased expression of AGR2 mRNA (PMID 26496021)
- [bisphenol A co-treated with Estradiol] results in increased expression of AGR3 mRNA (PMID 26496021)
- [bisphenol A co-treated with Estradiol] results in decreased expression of AGRN mRNA (PMID 26496021)
- bisphenol A inhibits the reaction [Estradiol inhibits the reaction [[Oxygen deficiency co-treated with Blood Glucose deficiency] results in increased expression of and results in increased secretion of AGT protein modified form]] (PMID 32319667)
- Estradiol inhibits the reaction [[Oxygen deficiency co-treated with Blood Glucose deficiency] results in increased expression of and results in increased secretion of AGT protein modified form] (PMID 32319667)
- bisphenol A inhibits the reaction [Estradiol inhibits the reaction [[Oxygen deficiency co-treated with Blood Glucose deficiency] results in increased expression of AGTR1B protein]] (PMID 32319667)
- Estradiol inhibits the reaction [[Oxygen deficiency co-treated with Blood Glucose deficiency] results in increased expression of AGTR1B protein] (PMID 32319667)
- [PD 123319 results in decreased activity of AGTR2 protein] which results in decreased susceptibility to Estradiol (PMID 18388195)
- 11-fluoro-7-(14,14,15,15-pentafluoro-6-methyl-10-thia-6-azapentadecyl)estra-1,3-5(10)-triene-3,17-diol inhibits the reaction [Estradiol results in decreased expression of AHR mRNA] (PMID 22127542)
- Estradiol affects the reaction [Cadmium Chloride affects the expression of AHR mRNA] (PMID 22127542)
- Estradiol inhibits the reaction [Cadmium Chloride results in increased expression of AHR protein] (PMID 22127542)
- [Progesterone co-treated with Estradiol] affects the expression of AHR mRNA (PMID 24777823)
- [Progesterone co-treated with Estradiol] affects the expression of AHR protein (PMID 24777823)
- [Progesterone co-treated with Estradiol] affects the expression of AHRR mRNA (PMID 24777823)
- [estradiol 3-benzoate co-treated with [Testosterone co-treated with Estradiol]] results in increased expression of AIF1 mRNA (PMID 32741896)
- [Estradiol co-treated with Progesterone] results in decreased expression of AIF1 protein (PMID 21277368)
- [estradiol 3-benzoate co-treated with [Testosterone co-treated with Estradiol]] results in increased expression of AIM2 mRNA (PMID 32741896)
- [bisphenol A co-treated with Estradiol] results in increased expression of AKAP14 mRNA (PMID 26496021)
- [Testosterone co-treated with Estradiol] results in increased expression of AKAP14 mRNA (PMID 32741896)
- [bisphenol A co-treated with Estradiol] results in decreased expression of AKAP8L mRNA (PMID 26496021)
- [bisphenol A co-treated with Estradiol] results in increased expression of AKR1B10 mRNA (PMID 26496021)
- [Testosterone co-treated with Estradiol] results in increased expression of AKR1B7 mRNA (PMID 32741896)
- [estradiol 3-benzoate co-treated with [Testosterone co-treated with Estradiol]] results in increased expression of AKR1B8 mRNA (PMID 32741896)
- [bisphenol A co-treated with Estradiol] results in increased expression of AKR1C12 mRNA (PMID 26496021)
- [bisphenol A co-treated with Estradiol] results in increased expression of AKR1C13 mRNA (PMID 26496021)
- [bisphenol A co-treated with Estradiol] results in increased expression of AKR1CL mRNA (PMID 26496021)
- [estradiol 3-benzoate co-treated with [Testosterone co-treated with Estradiol]] results in increased expression of AKR1CL mRNA (PMID 32741896)
- [bisphenol A co-treated with Estradiol] results in decreased expression of AKR7A2 mRNA (PMID 26496021)
- [Estradiol co-treated with Fulvestrant] results in increased phosphorylation of AKT1 protein (PMID 16951259)
- [Estradiol co-treated with Progesterone co-treated with Methylnitrosourea] results in increased phosphorylation of AKT1 protein (PMID 22465879)
- [Estradiol co-treated with Testosterone] results in increased expression of AKT1 mRNA (PMID 11375906)
- [bisphenol A co-treated with Estradiol] results in decreased expression of AKT1S1 mRNA (PMID 26496021)
- [bisphenol A co-treated with Estradiol] results in increased expression of ALCAM mRNA (PMID 26496021)
- [estradiol 3-benzoate co-treated with [Testosterone co-treated with Estradiol]] results in increased expression of ALDH1A3 mRNA (PMID 32741896)
- [estradiol 3-benzoate co-treated with [Testosterone co-treated with Estradiol]] results in decreased expression of ALDH4A1 mRNA (PMID 32741896)
- [estradiol 3-benzoate co-treated with [Testosterone co-treated with Estradiol]] results in decreased expression of ALDOB mRNA (PMID 32741896)
- [Estradiol co-treated with Plant Preparations] results in decreased expression of ALDOB mRNA (PMID 26945725)
- [estradiol 3-benzoate co-treated with [Testosterone co-treated with Estradiol]] results in increased expression of ALOX5 mRNA (PMID 32741896)
- [estradiol 3-benzoate co-treated with [Testosterone co-treated with Estradiol]] results in increased expression of ALOX5AP mRNA (PMID 32741896)
- [bisphenol A co-treated with Estradiol] results in increased expression of ALPK2 mRNA (PMID 26496021)
- [bisphenol A co-treated with Estradiol] results in decreased expression of AMELX mRNA (PMID 26496021)
- [bisphenol A co-treated with Estradiol] results in decreased expression of AMER1 mRNA (PMID 26496021)
- Estradiol inhibits the reaction [Cisplatin results in decreased expression of AMH protein] (PMID 36567042)
- [bisphenol A co-treated with Estradiol] results in decreased expression of AMOTL1 mRNA (PMID 26496021)
- [Estradiol co-treated with Plant Preparations] results in increased expression of AMTN mRNA (PMID 26945725)
- [estradiol 3-benzoate co-treated with [Testosterone co-treated with Estradiol]] results in decreased expression of AMY2A3 mRNA (PMID 32741896)
- [estradiol 3-benzoate co-treated with [Testosterone co-treated with Estradiol]] results in increased expression of AMZ1 mRNA (PMID 32741896)
- [bisphenol A co-treated with Estradiol] results in increased expression of ANGPTL1 mRNA (PMID 26496021)
- [estradiol 3-benzoate co-treated with [Testosterone co-treated with Estradiol]] results in decreased expression of ANGPTL1 mRNA (PMID 32741896)
- [bisphenol A co-treated with Estradiol] results in decreased expression of ANKH mRNA (PMID 26496021)
- [estradiol 3-benzoate co-treated with [Testosterone co-treated with Estradiol]] results in increased expression of ANKK1 mRNA (PMID 32741896)
- [estradiol 3-benzoate co-treated with [Testosterone co-treated with Estradiol]] results in increased expression of ANKRD66 mRNA (PMID 32741896)
- [bisphenol A co-treated with Estradiol] results in increased expression of ANO1 mRNA (PMID 26496021)
- [bisphenol A co-treated with Estradiol] results in decreased expression of ANO6 mRNA (PMID 26496021)
- [bisphenol A co-treated with Estradiol] results in increased expression of ANPEP mRNA (PMID 26496021)
- [bisphenol A co-treated with Estradiol] results in increased expression of ANXA13 mRNA (PMID 26496021)
- [estradiol 3-benzoate co-treated with [Testosterone co-treated with Estradiol]] results in increased expression of ANXA13 mRNA (PMID 32741896)
- [estradiol 3-benzoate co-treated with [Testosterone co-treated with Estradiol]] results in increased expression of AOAH mRNA (PMID 32741896)
- Resveratrol inhibits the reaction [Estradiol results in decreased expression of AOX1] (PMID 24894866)
- Resveratrol inhibits the reaction [Estradiol results in decreased expression of AOX1 mRNA] (PMID 24894866)
- [bisphenol A co-treated with Estradiol] results in increased expression of AOX3 mRNA (PMID 26496021)
- [estradiol 3-benzoate co-treated with [Testosterone co-treated with Estradiol]] results in increased expression of AP1S2 mRNA (PMID 32741896)
- [Estradiol co-treated with Plant Preparations] results in decreased expression of APOA2 mRNA (PMID 26945725)
- [estradiol 3-benzoate co-treated with [Testosterone co-treated with Estradiol]] results in increased expression of APOBEC1 mRNA (PMID 32741896)
- [estradiol 3-benzoate co-treated with [Testosterone co-treated with Estradiol]] results in increased expression of APOBR mRNA (PMID 32741896)
- [estradiol 3-benzoate co-treated with [Testosterone co-treated with Estradiol]] results in increased expression of APOD mRNA (PMID 32741896)
- [Estradiol co-treated with Plant Preparations] results in decreased expression of APOH mRNA (PMID 26945725)
- [estradiol 3-benzoate co-treated with [Testosterone co-treated with Estradiol]] results in increased expression of APOL7B mRNA (PMID 32741896)
- [estradiol 3-benzoate co-treated with [Testosterone co-treated with Estradiol]] results in increased expression of APOL7B-PS1 mRNA (PMID 32741896)
- [estradiol 3-benzoate co-treated with [Testosterone co-treated with Estradiol]] results in increased expression of APOL9A mRNA (PMID 32741896)
- [BDNF protein co-treated with MF63 compound co-treated with Estradiol] inhibits the reaction [Paraquat results in increased expression of APP protein alternative form] (PMID 32738378)
- [BDNF protein co-treated with MF63 compound] promotes the reaction [Estradiol inhibits the reaction [Paraquat results in increased expression of APP protein alternative form]] (PMID 32738378)
- Estradiol inhibits the reaction [Paraquat results in increased expression of APP protein] (PMID 31715309)
- Estradiol inhibits the reaction [Paraquat results in increased expression of APP protein alternative form] (PMID 31715309, 32738378)
- [Estradiol co-treated with Progesterone] results in decreased expression of AQP1 mRNA (PMID 28341573)
- [Estradiol co-treated with Progesterone] results in increased expression of AQP1 protein (PMID 28341573)
- Quercetin inhibits the reaction [[Estradiol co-treated with Progesterone] results in decreased expression of AQP1 mRNA] (PMID 28341573)
- Quercetin inhibits the reaction [Estradiol results in increased expression of AQP1 protein] (PMID 28341573)
- Quercetin promotes the reaction [[Estradiol co-treated with Progesterone] results in increased expression of AQP1 protein] (PMID 28341573)
- Quercetin promotes the reaction [Estradiol results in decreased expression of AQP1 mRNA] (PMID 28341573)
- [Estradiol co-treated with Progesterone] results in decreased expression of AQP2 mRNA (PMID 28341573)
- [Estradiol co-treated with Progesterone] results in decreased expression of AQP2 protein (PMID 28341573)
- Quercetin inhibits the reaction [[Estradiol co-treated with Progesterone] results in decreased expression of AQP2 mRNA] (PMID 28341573)
- Quercetin inhibits the reaction [[Estradiol co-treated with Progesterone] results in decreased expression of AQP2 protein] (PMID 28341573)
- Quercetin inhibits the reaction [Estradiol results in increased expression of AQP2 mRNA] (PMID 28341573)
- Quercetin inhibits the reaction [Estradiol results in increased expression of AQP2 protein] (PMID 28341573)
- [estradiol 3-benzoate co-treated with [Testosterone co-treated with Estradiol]] results in increased expression of AQP3 mRNA (PMID 32741896)
- Isoflavones inhibits the reaction [Estradiol results in increased expression of AQP3 mRNA] (PMID 20381596)
- Plant Preparations inhibits the reaction [Estradiol results in increased expression of AQP3 mRNA] (PMID 26945725)
- [Estradiol co-treated with Progesterone] results in increased expression of AQP5 mRNA (PMID 28341573)
- [Estradiol co-treated with Progesterone] results in increased expression of AQP5 protein (PMID 28341573)
- Progesterone inhibits the reaction [Estradiol results in decreased expression of AQP5 mRNA] (PMID 28341573)
- Progesterone promotes the reaction [Estradiol results in decreased expression of AQP5 protein] (PMID 28341573)
- Quercetin affects the reaction [[Estradiol co-treated with Progesterone] results in increased expression of AQP5 mRNA] (PMID 28341573)
- Quercetin affects the reaction [Estradiol results in decreased expression of AQP5 mRNA] (PMID 28341573)
- Quercetin affects the reaction [Estradiol results in increased expression of AQP5 protein] (PMID 28341573)
- [Estradiol co-treated with Progesterone] results in increased expression of AQP7 mRNA (PMID 28341573)
- [Estradiol co-treated with Progesterone] results in increased expression of AQP7 protein (PMID 28341573)
- [Quercetin co-treated with Estradiol] affects the expression of AQP7 protein (PMID 28341573)
- Quercetin inhibits the reaction [[Estradiol co-treated with Progesterone] results in increased expression of AQP7 mRNA] (PMID 28341573)
- Quercetin inhibits the reaction [[Estradiol co-treated with Progesterone] results in increased expression of AQP7 protein] (PMID 28341573)
- Quercetin promotes the reaction [Estradiol results in increased expression of AQP7 mRNA] (PMID 28341573)
- [Estradiol results in decreased expression of AQP9 mRNA] which results in decreased uptake of Glycerol (PMID 22114114)
- Isoflavones inhibits the reaction [Estradiol results in increased expression of AQP9 mRNA] (PMID 20381596)
- [Methylnitrosourea co-treated with Estradiol] results in increased expression of AREG mRNA (PMID 20732338)
- [Methylnitrosourea co-treated with Progesterone co-treated with Estradiol] results in increased expression of AREG mRNA (PMID 20732338)
- [bisphenol A co-treated with Estradiol] results in decreased expression of ARFGAP1 mRNA (PMID 26496021)
- Estradiol promotes the reaction [Excitatory Amino Acid Agonists results in increased expression of ARG1 mRNA] (PMID 29425760)
- [estradiol 3-benzoate co-treated with [Testosterone co-treated with Estradiol]] results in increased expression of ARHGAP15 mRNA (PMID 32741896)
- [bisphenol A co-treated with Estradiol] results in increased expression of ARHGAP35 mRNA (PMID 26496021)
- [estradiol 3-benzoate co-treated with [Testosterone co-treated with Estradiol]] results in increased expression of ARHGAP4 mRNA (PMID 32741896)
- [bisphenol A co-treated with Estradiol] results in increased expression of ARHGAP40 mRNA (PMID 26496021)
- [estradiol 3-benzoate co-treated with [Testosterone co-treated with Estradiol]] results in increased expression of ARHGAP9 mRNA (PMID 32741896)
- [estradiol 3-benzoate co-treated with [Testosterone co-treated with Estradiol]] results in increased expression of ARHGEF2 mRNA (PMID 32741896)
- [bisphenol A co-treated with Estradiol] results in decreased expression of ARHGEF25 mRNA (PMID 26496021)
- [bisphenol A co-treated with Estradiol] results in increased expression of ARHGEF38 mRNA (PMID 26496021)
- [bisphenol A co-treated with Estradiol] results in increased expression of ARHGEF5 mRNA (PMID 26496021)
- [estradiol 3-benzoate co-treated with [Testosterone co-treated with Estradiol]] results in increased expression of ARL5C mRNA (PMID 32741896)
- [bisphenol A co-treated with Estradiol] results in decreased expression of ARL6IP4 mRNA (PMID 26496021)
- [bisphenol A co-treated with Estradiol] results in decreased expression of ARMCX3 mRNA (PMID 26496021)
- 11-fluoro-7-(14,14,15,15-pentafluoro-6-methyl-10-thia-6-azapentadecyl)estra-1,3-5(10)-triene-3,17-diol inhibits the reaction [Estradiol results in decreased expression of ARNT mRNA] (PMID 22127542)
- [Progesterone co-treated with Estradiol] affects the expression of ARNT mRNA (PMID 24777823)
- 11-fluoro-7-(14,14,15,15-pentafluoro-6-methyl-10-thia-6-azapentadecyl)estra-1,3-5(10)-triene-3,17-diol inhibits the reaction [Estradiol results in decreased expression of ARNT2 mRNA] (PMID 22127542)
- [Estradiol co-treated with Plant Preparations] results in decreased expression of ARNT2 mRNA (PMID 26945725)
- [bisphenol A co-treated with Estradiol] results in increased expression of ARPC5 mRNA (PMID 26496021)
- [bisphenol A co-treated with Estradiol] results in increased expression of ARSJ mRNA (PMID 26496021)
- [estradiol 3-benzoate co-treated with [Testosterone co-treated with Estradiol]] results in decreased expression of AS3MT mRNA (PMID 32741896)
- [bisphenol A co-treated with Estradiol] results in decreased expression of ASAH2 mRNA (PMID 26496021)
- [Testosterone co-treated with Estradiol] results in increased expression of ASPA mRNA (PMID 32741896)
- [estradiol 3-benzoate co-treated with [Testosterone co-treated with Estradiol]] results in increased expression of ASPG mRNA (PMID 32741896)
- [estradiol 3-benzoate co-treated with [Testosterone co-treated with Estradiol]] results in increased expression of ASS1 mRNA (PMID 32741896)
- [bisphenol A co-treated with Estradiol] results in increased expression of ASTE1 mRNA (PMID 26496021)
- [bisphenol A co-treated with Estradiol] results in decreased expression of ATE1 mRNA (PMID 26496021)
- [bisphenol A co-treated with Estradiol] results in decreased expression of ATF6 mRNA (PMID 26496021)
- [bisphenol A co-treated with Estradiol] results in decreased expression of ATL3 mRNA (PMID 26496021)
- [bisphenol A co-treated with Estradiol] results in decreased expression of ATOX1 mRNA (PMID 26496021)
- [bisphenol A co-treated with Estradiol] results in decreased expression of ATP11A mRNA (PMID 26496021)
- [estradiol 3-benzoate co-treated with [Testosterone co-treated with Estradiol]] results in decreased expression of ATP12A mRNA (PMID 32741896)
- [bisphenol A co-treated with Estradiol] results in decreased expression of ATP13A5 mRNA (PMID 26496021)
- [estradiol 3-benzoate co-treated with [Testosterone co-treated with Estradiol]] results in decreased expression of ATP13A5 mRNA (PMID 32741896)
